Oxidoreductases; Acting on the CH-CH group of donors; With oxygen as acceptor
Rhea reaction RHEA:88251

Enzyme classification: EC 1.3.3.19, Oxidoreductases; Acting on the CH-CH group of donors; With oxygen as acceptor
Equation: an N-acyl-L-phenylalanine + O2 = a (2E)-N-acyl-2-dehydrophenylalanine + H2O2
Left side:
- an N-acyl-L-phenylalanine [N-(fatty acyl)-L-phenylalanine(1−)]: CHEBI:149690; formula C10H9NO3R, charge -1; SMILES *C(=O)N[C@@H](Cc1ccccc1)C(=O)[O-]
- O2 [dioxygen]: CHEBI:15379; formula O2, charge 0; SMILES O=O
Right side:
- a (2E)-N-acyl-2-dehydrophenylalanine [a (2E)-N-acyl-2-dehydrophenylalanine(1-)]: CHEBI:747696; formula C10H7NO3R, charge -1
- H2O2 [hydrogen peroxide]: CHEBI:16240; formula H2O2, charge 0; SMILES OO
Status: approved, chemically balanced.
Cross-references: MetaCyc RXN-25835
General form of 3 reaction(s):
- N-(heptanoyl)-L-phenylalanine + O2 = (2E)-N-(heptanoyl)-2-dehydrophenylalanine + H2O2 (RHEA:88487)
- N-(octanoyl)-L-phenylalanine + O2 = (2E)-N-(octanoyl)-2-dehydrophenylalanine + H2O2 (RHEA:88491)
- N-(nonanoyl)-L-phenylalanine + O2 = (2E)-N-(nonanoyl)-2-dehydrophenylalanine + H2O2 (RHEA:88495)

Literature: PMID:37328106, PMID:34099916
